N-acylsphingosine galactosyltransferase
EC 2.4.1.47
Class: Transferases > Glycosyltransferases > Hexosyltransferases
Systematic name: UDP-alpha-D-galactose:N-acylsphingosine beta-D-galactosyltransferase (configuration-inverting)
Also called: UGT8 (gene name); CGT (gene name); UDP galactose-N-acylsphingosine galactosyltransferase; uridine diphosphogalactose-acylsphingosine galactosyltransferase; UDP-galactose:N-acylsphingosine D-galactosyltransferase; UDP-alpha-D-galactose:N-acylsphingosine D-galactosyltransferase; 2-hydroxyacylsphingosine 1-beta-galactosyltransferase

Reaction
- UDP-alpha-D-galactose + a ceramide = UDP + a beta-D-galactosylceramide

Reactions in KEGG
- UDP-alpha-D-galactose + Sphingosine <=> UDP + Psychosine (R01928)
- UDP-D-galactose + N-Acylsphingosine <=> UDP + Galactosylceramide (R06277)
- 1-Alkyl-2-acylglycerol + UDP-alpha-D-galactose <=> Galactosyl-1-alkyl-2-acylglycerol + UDP (R10804)
- UDP-alpha-D-galactose + N-Acylsphingosine <=> UDP + Galactosylceramide (R01500)
- UDP-alpha-D-galactose + 2-(2-Hydroxyacyl)sphingosine <=> UDP + 1-(beta-D-Galactosyl)-2-(2-hydroxyacyl)sphingosine (R04322)

Substrates
- UDP-alpha-D-galactose; ceramide

Products
- UDP; beta-D-galactosylceramide

Pathways
- Ether lipid metabolism (map00565)
- Sphingolipid metabolism (map00600)
- Metabolic pathways (map01100)

Comment
- This membrane-bound, endoplasmic reticulum-located enzyme catalyses the last step in the synthesis of galactocerebrosides, which are abundant sphingolipids of the myelin membrane of the central nervous system and peripheral nervous system. It has a strong preference for ceramides that contain hydroxylated fatty acids.

Orthologs
- ceramide galactosyltransferase (CGT, UGT8, K04628): human UGT8

History
- EC 2.4.1.47 created 1972

References
- Fujino Y and Nakano M. Enzymic synthesis of cerebroside from ceramide and uridine diphosphate galactose. Biochem J 113:573-5 (1969) PMID:5807218
- Morell P and Radin NS. Synthesis of cerebroside by brain from uridine diphosphate galactose and ceramide containing hydroxy fatty acid. Biochemistry 8:506-12 (1969) PMID:5793706
- Morell P et al. The biosynthesis by brain microsomes of cerebrosides containing nonhydroxy fatty  acids. Arch Biochem Biophys 141:738-48 (1970) PMID:5497154
- Basu S et al. Enzymatic synthesis of galactocerebroside by a galactosyltransferase from embryonic chicken brain. J Biol Chem 246:4272-9 (1971) PMID:5090043
- Akanuma H and Kishimoto Y. Synthesis of ceramides and cerebrosides containing both alpha-hydroxy and nonhydroxy fatty acids from lignoceroyl-CoA by rat brain microsomes. J Biol Chem 254:1050-60 (1979) PMID:762114
- Koul O and Jungalwala FB. UDP-galactose:ceramide galactosyltransferase of rat central-nervous-system myelin. Biochem J 194:633-7 (1981) PMID:7306007
- Schulte S and Stoffel W. Ceramide UDPgalactosyltransferase from myelinating rat brain: purification, cloning, and expression. Proc Natl Acad Sci U S A 90:10265-9 (1993) PMID:7694285
- Sprong H et al. UDP-galactose:ceramide galactosyltransferase is a class I integral membrane protein of the endoplasmic reticulum. J Biol Chem 273:25880-8 (1998) PMID:9748263
- Fewou SN et al. Reversal of non-hydroxy:alpha-hydroxy galactosylceramide ratio and unstable myelin in transgenic mice overexpressing UDP-galactose:ceramide galactosyltransferase. J Neurochem 94:469-81 (2005) PMID:15998297
